# ydjL

Organism: Bacillus subtilis 168
Source: DBTBS 4.1

Genes
Genes Synonyms Direction Genome position Function COG ID
ydjL
- 677459..678499

 

Operon evidence: Genome analysis; upstream and downstream gene are on the opposite strand
Reference: Genbank AB007638

Promoters

No Data

Terminator

Terminator sequence Absolute position Position from stop codon Free energy [kcal/mol] Downstream of
AAAAAGAATCCGCACTCGGGTGCGGATTCTTTTTTAAATTATCC
     >>>>>>>>>>    <<<<<<<<<<
677873..677896
-437..-414
-18.7
ydjL
